A human gene variant entry

Variations
  mutations; OmimVar: 609591

Networks
  MAPK signaling (nt06526)

Diseases
  Noonan syndrome (H01738)

Name of this variant: RIT1 mutation
KEGG variant 6016v1, Homo sapiens
Type: Gain of function
Gene: RIT1  GTP-binding protein Rit1 isoform 2

References
  Malaquias AC and Jorge AAL. Activation of the MAPK pathway (RASopathies) and partial growth hormone insensitivity. Mol Cell Endocrinol 519:111040 (2021) doi:10.1016/j.mce.2020.111040
